Data on one enzyme class from the literature (BRENDA) (part 14 of 15)
Reaction: hydrolysis of proteins in presence of ATP

Application (continued):
- medicine (lon downregulates virulence, is involved in transcriptional regulation of type three secretion systems to translocate virulence proteins); Pseudomonas syringae [Tsilibaris 2006]
- medicine (lon downregulates virulence, is involved in transcriptional regulation of type three secretion systems to translocate virulence proteins. Oppositely modulates infection stages (epithelial invasion and survival within murine macrophages)); Salmonella enterica subsp. enterica serovar Typhimurium [Tsilibaris 2006]
- medicine (lon downregulation may contribute to the aging process); Mus musculus, Rattus norvegicus [Ngo 2007]
- medicine (lon is a target in the development of antibiotics); Salmonella enterica subsp. enterica serovar Typhimurium [Frase 2007]
- medicine (lon is involved in eliminating misfolded proteins, may contribute to the virulence of Campylobacter jejuni); Campylobacter jejuni [Cohn 2007]
- medicine (lon mediates proteolysis for the expression of virulence genes that promote mammalian cell infection); Salmonella enterica subsp. enterica serovar Typhimurium, Brucella abortus [Lee 2006b]
- medicine (lon single and cpxR and lon double mutants produce 2.0- and 3.2fold increases, respectively, of capsular polysaccharide, which is a major antigenic component. Approximately 104fold attenuation assessed by analysis of LD50 of BALB/c mouse is observed by deleting the lon/cpxR genes); Salmonella enterica [Kim 2009]
- medicine (lon upregulates virulence, is involved in transcriptional regulation of type three secretion systems to translocate virulence proteins); Yersinia pestis [Tsilibaris 2006]
- medicine (potential therapeutic antimicrobial target to combat fluoroquinolone resistance); Pseudomonas aeruginosa [Brazas 2007]
- medicine (subinhibitory concentrations of antibiotics induce a set of genes, e.g. lon protease, that are likely to affect the interaction of Pseudomonas aeruginosa with host cells. lon protease is essential for biofilm formation and motility in Pseudomonas aeruginosa); Pseudomonas aeruginosa [Marr 2007]

Enzyme: EC 3.4.21.53: Endopeptidase La.
Names used:
- AAA+ Lon protease; Escherichia coli [Wohlever 2014, Gur 2012]
- AAA+ protease; Escherichia coli [Wohlever 2014, Gur 2012, Sivertsson 2019]
- AAAP; Meiothermus taiwanensis [Su 2016]
- AF0364; Archaeoglobus fulgidus [Gimenez 2015]
- AfLon; Archaeoglobus fulgidus [Makhovskaya 2007]
- archaeal Lon protease; Thermococcus kodakarensis [Fukui 2002]
- ATP-dependent lon protease; Escherichia coli, Salmonella enterica subsp. enterica serovar Typhimurium, Homo sapiens, Rattus norvegicus, Saccharomyces cerevisiae, Mycolicibacterium smegmatis, Pseudomonas aeruginosa, Thermoplasma acidophilum, Brucella abortus, Caulobacter vibrioides, Methanocaldococcus jannaschii, Archaeoglobus fulgidus, Mus musculus, Thermococcus kodakarensis, Natrialba magadii, Thermococcus onnurineus, Haloferax volcanii [Fu 1997, Lee 2008, Kuroda 2006, Lee 2006b, Rotanova 2006, Makhovskaya 2007, Takaya 2008, Quiros 2014, Andrianova 2014, Kudzhaev 2017, Gimenez 2015, Arends 2018, Spiridonova 2015, Kudzhaev 2018]
- ATP-dependent PIM1 protease; Saccharomyces cerevisiae [Wagner 1997]
- ATP-dependent protease La; Escherichia coli [Fishovitz 2017]
- ATP-dependent protease lon; Campylobacter jejuni, Xanthomonas citri pv. citri [Cohn 2007, Zhou 2018]
- ATP-dependent protease LonA; Escherichia coli [Kudzhaev 2015]
- ATP-independent Lon-like protease; Meiothermus taiwanensis [Liao 2013]
- bacterial protease lon; Escherichia coli [Fu 1997]
- BPP1347 (similarity between BPP1347 and fragments of the N-domain of lon); Bordetella parapertussis [Rotanova 2006]
- ClpXP; Escherichia coli [Sivertsson 2019]
- Ec-Lon; Escherichia coli [Kudzhaev 2017, Kudzhaev 2015, Spiridonova 2015, Kudzhaev 2018]
- Ec-Lon protease; Escherichia coli [Kudzhaev 2017]
- EcLon; Escherichia coli [Andrianova 2014, Karlowicz 2017]
- EcLon protease; Escherichia coli [Karlowicz 2017]
- ELon; Escherichia coli [Fishovitz 2017]
- hLon; Homo sapiens [Fishovitz 2017, Kereiche 2016, Kunova 2017]
- human ATP-dependent protease; Homo sapiens [Wang 1993]
- human lon protease; Homo sapiens [Wang 1993]
- HVO_0783 (locus name); Haloferax volcanii [Cerletti 2015]
- i-AAA Protease; Arabidopsis thaliana [Smakowska 2014]
- la; Escherichia coli, Saccharomyces cerevisiae [Vasilyeva 2002, Stahlberg 1999]
- La protease; Methanobrevibacter smithii [Pei 2016]
- lon; Escherichia coli, Homo sapiens, Saccharomyces cerevisiae, Mus musculus, Rattus norvegicus, Pseudomonas aeruginosa, Campylobacter jejuni, Salmonella enterica subsp. enterica serovar Typhimurium, Mycolicibacterium smegmatis, Thermoplasma acidophilum, Brucella abortus, Caulobacter vibrioides, Pseudomonas putida, Pseudomonas syringae, Brevibacillus thermoruber, Brevibacillus brevis, Proteus mirabilis, Yersinia pestis, Streptomyces lividans, Zea mays, Arabidopsis thaliana, Xanthomonas citri pv. citri, Erwinia amylovora [Oh 1998, Thomas-Wohlever 2002, Fu 1997, Bota 2002, Stahlberg 1999, Suzuki 1994, Ondrovicova 2005, Ngo 2007, Brazas 2007, Cohn 2007, Luo 2008, Lee 2006a, Vineyard 2006a, Vineyard 2006b, Frase 2006, Patterson-Ward 2007, Lee 2008, Kuroda 2006, Bertani 2007, Choy 2007, Omi 2008, Lu 2007, Lee 2006b, Lan 2007, Rotanova 2006]
- lon; further papers [Tsilibaris 2006, Mertova 2002, Takaya 2008, Ambro 2014, Kereiche 2014, Gibellini 2014, Smakowska 2014, Wohlever 2014, Vieux 2013, Gur 2012, Fishovitz 2017, Karlowicz 2017, Zhou 2018, Lee 2018, Brown 2018]
- lon (la) protease; Mycolicibacterium smegmatis [Rudyak 2001]
- lon (Pim1p) protease; Saccharomyces cerevisiae [Stahlberg 1999]
- Lon AAA+ protease; Escherichia coli, Meiothermus taiwanensis [Brown 2018, Lin 2016, Su 2016]
- lon ATP-dependent protease; Escherichia coli, Salmonella enterica subsp. enterica serovar Typhimurium, Brevibacillus brevis, Bacillus subtilis, Homo sapiens, Saccharomyces cerevisiae, Proteus mirabilis, Myxococcus xanthus, Yersinia pestis, Pseudomonas syringae, Caulobacter vibrioides, Vibrio parahaemolyticus, Streptomyces lividans [Choy 2007, Tsilibaris 2006]
- lon protease; Saccharomyces cerevisiae, Escherichia coli, Mycolicibacterium smegmatis, Mus musculus, Homo sapiens, Thermococcus kodakarensis, Rattus norvegicus, Pseudomonas aeruginosa, Salmonella enterica subsp. enterica serovar Typhimurium, Thermoplasma acidophilum, Brucella abortus, Caulobacter vibrioides, Pseudomonas putida, Pseudomonas syringae, Arabidopsis thaliana, Methanocaldococcus jannaschii, Archaeoglobus fulgidus, Azorhizobium caulinodans, Oryctolagus cuniculus, Pseudomonas protegens, Thermococcus onnurineus, Xanthomonas citri pv. citri, Erwinia amylovora [Suzuki 1995, Roudiak 1998, Rudyak 2001, Thomas-Wohlever 2002, Nishii 2002, Starkova 1998, Lu 2003, Ebel 1999, Fukui 2002, Botos 2003, Teichmann 1996, Hilliard 1998, Bota 2002, van Dijl 1998, Smith 1999, Ondrovicova 2005, Ngo 2007, Brazas 2007, Luo 2008, Vineyard 2006a, Vineyard 2006b, Frase 2006, Frase 2007, Lee 2008, Bertani 2007]
- lon protease; further papers [Choy 2007, Omi 2008, Lu 2007, Marr 2007, Lee 2006b, Granot 2007, Lan 2007, Ostersetzer 2007, Rotanova 2006, Nakajima 2012, Smith 2012, Quiros 2014, Takeuchi 2014, Redelberger 2013, Kereiche 2014, Gibellini 2014, Smakowska 2014, Wohlever 2014, Breidenstein 2012, Vieux 2013, Gur 2012, Andrianova 2014, Pinti 2016, Fishovitz 2017, Karlowicz 2017]
- lon protease; further papers [Zhou 2018, Lee 2018, Kunova 2017]
- lon protease (endoprotease); Zea mays [Mertova 2002]
- LON protease 1; Homo sapiens, Mus musculus [Goo 2014]
- Lon protein; Homo sapiens [Kereiche 2014]
- Lon proteinase; Infectious bursal disease virus [Birghan 2000]
- lon-like protease; Saccharomyces cerevisiae, Methanobrevibacter smithii [Savel'ev 1998, Pei 2016]
- Lon-like-Ms; Methanobrevibacter smithii [Pei 2016]
- lon1; Arabidopsis thaliana [Ostersetzer 2007]
- lon2; Arabidopsis thaliana [Ostersetzer 2007]
- lon3; Arabidopsis thaliana [Ostersetzer 2007]
- lon3 (possibly a pseudogene); Arabidopsis thaliana [Ostersetzer 2007]
- lon4; Arabidopsis thaliana [Ostersetzer 2007]
- lonA; Mus musculus, Homo sapiens, Rattus norvegicus, Escherichia coli, Bacillus subtilis, Meiothermus taiwanensis [Ngo 2007, Rotanova 2006, Tsilibaris 2006, Kudzhaev 2015, Lin 2016, Su 2016]
- lonB; Methanocaldococcus jannaschii, Archaeoglobus fulgidus, Bacillus subtilis [Rotanova 2006, Tsilibaris 2006]
- lonB protease; Archaeoglobus fulgidus, Haloferax volcanii, Thermococcus onnurineus [Makhovskaya 2007, Cerletti 2014, Cerletti 2015, An 2015]
- LonC; Meiothermus taiwanensis [Li 2013]
- LonC protease; Meiothermus taiwanensis [Li 2013]
- lonD; Myxococcus xanthus [Tsilibaris 2006]
- LONP1; Homo sapiens, Mus musculus [Quiros 2014, Goo 2014, Pinti 2016, Sepuri 2017, Fishovitz 2017, Kereiche 2016, Kunova 2017]
- lonR9; Escherichia coli [Oh 1998]
- LONRF1; Oryctolagus cuniculus [Sepuri 2017]
- lonS; Vibrio parahaemolyticus [Tsilibaris 2006]
- lonTK; Thermococcus kodakarensis [Fukui 2002]
- lonV; Myxococcus xanthus [Tsilibaris 2006]
- mitochondrial ATP-dependent protease; Saccharomyces cerevisiae [Van Dyck 1994]
- mitochondrial ATP-dependent protease La; Homo sapiens [Fishovitz 2017]
- mitochondrial Lon protease; Homo sapiens, Mus musculus, Oryctolagus cuniculus, Thermomyces lanuginosus, Saccharomyces cerevisiae [Pinti 2016, Sepuri 2017, Cui 2017, Kereiche 2016, Kunova 2017]
- MLon; Thermomyces lanuginosus [Cui 2017]
- Ms-Lon; Mycolicibacterium smegmatis [Roudiak 1998]
- Msm 1754; Methanobrevibacter smithii [Pei 2016]
- Msm_1754; Methanobrevibacter smithii [Pei 2016]
- MtaLonA; Meiothermus taiwanensis [Lin 2016, Su 2016]
- MtaLonC; Meiothermus taiwanensis [Li 2013]
- Nmag_2822; Natrialba magadii [Gimenez 2015]
- NmLon; Natrialba magadii [Gimenez 2015]
- non-canonical RNA viral Lon proteinase; Infectious bursal disease virus [Birghan 2000]
- peroxisomal Lon protease; Thermomyces lanuginosus [Cui 2017]
- PIM1; Escherichia coli, Saccharomyces cerevisiae [van Dyck 1998, Van Dyck 1994, Tsilibaris 2006, Pinti 2016, Kunova 2017]
- PIM1 protease; Saccharomyces cerevisiae [Teichmann 1996, Savel'ev 1998]
- Pim1p; Saccharomyces cerevisiae [Lee 2006b]
- PLon; Thermomyces lanuginosus [Cui 2017]
- protease; Saccharomyces cerevisiae [Kutejova 1993, Suzuki 1995]
- Protease La; Escherichia coli, Salmonella enterica subsp. enterica serovar Typhimurium, Homo sapiens, Saccharomyces cerevisiae, Brucella abortus [Oh 1998, Thomas-Wohlever 2002, Lee 2006b, Ambro 2014, Pinti 2016, Fishovitz 2017]
- protease lon; Escherichia coli [Starkova 1998, Rasulova 1998, Vasilyeva 2002, Fu 1997]
- ScLon; Saccharomyces cerevisiae [Kunova 2017]
- serine protease; Saccharomyces cerevisiae, Zea mays [Kutejova 1993, Mertova 2002]
- Ta1081; Thermoplasma acidophilum [Gimenez 2015]
- Thela2p4_005149 (locus name); Thermomyces lanuginosus [Cui 2017]
- Thela2p4_006664 (locus name); Thermomyces lanuginosus [Cui 2017]
- TK1264; Thermococcus kodakarensis [Gimenez 2015]
- TON_0529; Thermococcus onnurineus [Gimenez 2015]
- TonLonB; Thermococcus onnurineus [Pinti 2016, An 2015]
- yeast mitochondrial lon; Saccharomyces cerevisiae [van Dijl 1998]
- yeast protease; Saccharomyces cerevisiae [Kutejova 1993]

References:
[Kutejova 1993] Kutejova, E.; Durcova, G.; Surovkova, E.; Kuzela, S. Yeast mitochondrial ATP-dependent protease: purification and comparison with the homologous rat enzyme and the bacterial ATP-dependent protease La (1993), FEBS Lett., 329, 47-50.
[Suzuki 1995] Suzuki, C.K.; Kutejova, E.; Suda, K. Analysis and purification of ATP-dependent mitochondrial lon protease of Saccharomyces cerevisiae (1995), Methods Enzymol., 260, 486-494.
[Wang 1993] Wang, N.; Gottesman, S.; Willingham, M.C.; Gottesman, M.M.; Maurizi, M.R. A human mitochondrial ATP-dependent protease that is highly homologous to bacterial Lon protease (1993), Proc. Natl. Acad. Sci. USA, 90, 11247-11251.
[Oh 1998] Oh, J.Y.; Eun, Y.M.; Yoo, S.J.; Seol, J.H.; Seong, I.S.; Lee, C.S.; Chung, C.H. LonR9 carrying a single Glu614 to Lys mutation inhibits the ATP-dependent protease La (Lon) by forming mixed oligomeric complexes (1998), Biochem. Biophys. Res. Commun., 250, 32-35.
[Roudiak 1998] Roudiak, S.G.; Seth, A.; Knipfer, N.; Shrader, T.E. The lon protease from Mycobacterium smegmatis: molecular cloning, sequence analysis, functional expression, and enzymatic characterization (1998), Biochemistry, 37, 377-386.
[Rudyak 2001] Rudyak, S.G.; Brenowitz, M.; Shrader, T.E. Mg2+-linked oligomerization modulates the catalytic activity of the Lon (La) protease from Mycobacterium smegmatis (2001), Biochemistry, 40, 9317-9323.
[Thomas-Wohlever 2002] Thomas-Wohlever, J.; Lee, I. Kinetic characterization of the peptidase activity of Escherichia coli lon reveals the mechanistic similarities in ATP-dependent hydrolysis of peptide and protein substrates (2002), Biochemistry, 41, 9418-9425.
[Wagner 1997] Wagner, I.; van Dyck, L.; Savel'ev, A.S.; Neupert, W.; Langer, T. Autocatalytic processing of the ATP-dependent PIM1 protease: crucial function of a pro-region for sorting to mitochondria (1997), EMBO J., 16, 7317-7325.
[Birghan 2000] Birghan, C.; Mundt, E.; Gorbalenya, A.E. A non-canonical lon proteinase lacking the ATPase domain employs the ser-Lys catalytic dyad to exercise broad control over the life cycle of a double-stranded RNA virus (2000), EMBO J., 19, 114-123.
[Nishii 2002] Nishii, W.; Maruyama, T.; Matsuoka, R.; Muramatsu, T.; Takahashi, K. The unique sites in SulA protein preferentially cleaved by ATP-dependent Lon protease from Escherichia coli (2002), Eur. J. Biochem., 269, 451-457.
[Starkova 1998] Starkova, N.N.; Koroleva, E.P.; Rumsh, L.D.; Ginodman, L.M.; Rotanova, T.V. Mutations in the proteolytic domain of Escherichia coli protease Lon impair the ATPase activity of the enzyme (1998), FEBS Lett., 422, 218-220.
[Rasulova 1998] Rasulova, F.S.; Dergousova, N.I.; Starkova, N.N.; Melnikov, E.E.; Rumsh, L.D.; Ginodman, L.M.; Rotanova, T.V. The isolated proteolytic domain of Escherichia coli ATP-dependent protease Lon exhibits the peptidase activity (1998), FEBS Lett., 432, 179-181.
[Vasilyeva 2002] Vasilyeva, O.V.; Kolygo, K.B.; Leonova, Y.F.; Potapenko, N.A.; Ovchinnikova, T.V. Domain structure and ATP-induced conformational changes in Escherichia coli protease Lon revealed by limited proteolysis and autolysis (2002), FEBS Lett., 526, 66-70.
[Lu 2003] Lu, B.; Liu, T.; Crosby, J.A.; Thomas-Wohlever, J.; Lee, I.; Suzuki, C.K. The ATP-dependent Lon protease of Mus musculus is a DNA-binding protein that is functionally conserved between yeast and mammals (2003), Gene, 306, 45-55.
[van Dyck 1998] van Dyck, L.; Neupert, W.; Langer, T. The ATP-dependent PIM1 protease is required for the expression of intron-containing genes in mitochondria (1998), Genes Dev., 12, 1515-1524.
[Ebel 1999] Ebel, W.; Skinner, M.M.; Dierksen, K.P.; Scott, J.M.; Trempy, J.E. A conserved domain in Escherichia coli Lon protease is involved in substrate discriminator activity (1999), J. Bacteriol., 181, 2236-2243.
[Fukui 2002] Fukui, T.; Eguchi, T.; Atomi, H.; Imanaka, T. A membrane-bound archaeal Lon protease displays ATP-independent proteolytic activity towards unfolded proteins and ATP-dependent activity for folded proteins (2002), J. Bacteriol., 184, 3689-3698.
[Botos 2003] Botos, I.; Melnikov, E.E.; Cherry, S.; Tropea, J.E.; Khalatova, A.G.; Rasulova, F.; Dauter, Z.; Maurizi, M.R.; Rotanova, T.V.; Wlodawer, A.; Gustchina, A. The catalytic domain of E.coli Lon protease has a unique fold and a Ser-Lys dyad in the active site (2003), J. Biol. Chem., 279, 8140-8148.
[Van Dyck 1994] Van Dyck, L.; Pearce, D.A.; Sherman, F. PIM1 encodes a mitochondrial ATP-dependent protease that is required for mitochondrial function in the yeast Saccharomyces cerevisiae (1994), J. Biol. Chem., 269, 238-242.
[Teichmann 1996] Teichmann, U.; van Dyck, L.; Guiard, B.; Fischer, H.; Glockshuber, R.; Neupert, W.; Langer, T. Substitution of PIM1 protease in mitochondria by Escherichia coli Lon protease (1996), J. Biol. Chem., 271, 10137-10142.
[Fu 1997] Fu, G.K.; Smith, M.J.; Markovitz, D.M. Bacterial protease Lon is a site-specific DNA-binding protein (1997), J. Biol. Chem., 272, 534-538.
[Savel'ev 1998] Savel'ev, A.S.; Novikova, L.A.; Kovaleva, I.E.; Luzikov, V.N.; Neupert, W.; Langer, T. ATP-dependent proteolysis in mitochondria. m-AAA protease and PIM1 protease exert overlapping substrate specificities and cooperate with the mtHsp70 system (1998), J. Biol. Chem., 273, 20596-20602.
[Hilliard 1998] Hilliard, J.J.; Simon, L.D.; Van Melderen, L.; Maurizi, M.R. PinA inhibits ATP hydrolysis and energy-dependent protein degradation by Lon protease (1998), J. Biol. Chem., 273, 524-527.
[Bota 2002] Bota, D.A.; Davies, K.J. Lon protease preferentially degrades oxidized mitochondrial aconitase by an ATP-stimulated mechanism (2002), Nat. Cell Biol., 4, 674-680.
[van Dijl 1998] van Dijl, J.M.; Kutejova, E.; Suda, K.; Perecko, D.; Schatz, G.; Suzuki, C.K. The ATPase and protease domains of yeast mitochondrial Lon: roles in proteolysis and respiration-dependent growth (1998), Proc. Natl. Acad. Sci. USA, 95, 10584-10589.
[Smith 1999] Smith, C.K.; Baker, T.A.; Sauer, R.T. Lon and Clp family proteases and chaperones share homologous substrate-recognition domains (1999), Proc. Natl. Acad. Sci. USA, 96, 6678-6682.
[Stahlberg 1999] Stahlberg, H.; Kutejova, E.; Suda, K.; Wolpensinger, B.; Lustig, A.; Schatz, G.; Engel, A.; Suzuki, C.K. Mitochondrial Lon of Saccharomyces cerevisiae is a ring-shaped protease with seven flexible subunits (1999), Proc. Natl. Acad. Sci. USA, 96, 6787-6790.
[Suzuki 1994] Suzuki, C.K.; Suda, K.; Wang, N.; Schatz, G. Requirement for the yeast gene LON in intramitochondrial proteolysis and maintenance of respiration (1994), Science, 264, 273-276.
[Ondrovicova 2005] Ondrovicova, G.; Liu, T.; Singh, K.; Tian, B.; Li, H.; Gakh, O.; Perecko, D.; Janata, J.; Granot, Z.; Orly, J.; Kutejova, E.; Suzuki, C.K. Cleavage site selection within a folded substrate by the ATP-dependent Lon protease (2005), J. Biol. Chem., 280, 25103-25110.
[Ngo 2007] Ngo, J.K.; Davies, K.J. Importance of the lon protease in mitochondrial maintenance and the significance of declining lon in aging (2007), Ann. N. Y. Acad. Sci., 1119, 78-87.
[Brazas 2007] Brazas, M.D.; Breidenstein, E.B.; Overhage, J.; Hancock, R.E. Role of lon, an ATP-dependent protease homolog, in resistance of Pseudomonas aeruginosa to ciprofloxacin (2007), Antimicrob. Agents Chemother., 51, 4276-4283.
[Cohn 2007] Cohn, M.T.; Ingmer, H.; Mulholland, F.; J?rgensen, K.; Wells, J.M.; Br?ndsted, L. Contribution of conserved ATP-dependent proteases of Campylobacter jejuni to stress tolerance and virulence (2007), Appl. Environ. Microbiol., 73, 7803-7813.
[Luo 2008] Luo, S.; McNeill, M.; Myers, T.G.; Hohman, R.J.; Levine, R.L. Lon protease promotes survival of Escherichia coli during anaerobic glucose starvation (2008), Arch. Microbiol., 189, 181-185.
[Lee 2006a] Lee, Y.Y.; Hu, H.T.; Liang, P.H.; Chak, K.F. An E. coli lon mutant conferring partial resistance to colicin may reveal a novel role in regulating proteins involved in the translocation of colicin (2006), Biochem. Biophys. Res. Commun., 345, 1579-1585.
[Vineyard 2006a] Vineyard, D.; Zhang, X.; Lee, I. Transient kinetic experiments demonstrate the existence of a unique catalytic enzyme form in the peptide-stimulated ATPase mechanism of Escherichia coli Lon protease (2006), Biochemistry, 45, 11432-11443.
[Vineyard 2006b] Vineyard, D.; Patterson-Ward, J.; Lee, I. Single-turnover kinetic experiments confirm the existence of high- and low-affinity ATPase sites in Escherichia coli Lon protease (2006), Biochemistry, 45, 4602-4610.
[Frase 2006] Frase, H.; Hudak, J.; Lee, I. Identification of the proteasome inhibitor MG262 as a potent ATP-dependent inhibitor of the Salmonella enterica serovar Typhimurium Lon protease (2006), Biochemistry, 45, 8264-8274.
[Patterson-Ward 2007] Patterson-Ward, J.; Huang, J.; Lee, I. Detection and characterization of two ATP-dependent conformational changes in proteolytically inactive Escherichia coli Lon mutants by stopped flow kinetic techniques (2007), Biochemistry, 46, 13593-13605.
[Frase 2007] Frase, H.; Lee, I. Peptidyl boronates inhibit Salmonella enterica serovar Typhimurium Lon protease by a competitive ATP-dependent mechanism (2007), Biochemistry, 46, 6647-6657.
[Lee 2008] Lee, I.; Suzuki, C.K. Functional mechanics of the ATP-dependent Lon protease- lessons from endogenous protein and synthetic peptide substrates (2008), Biochim. Biophys. Acta, 1784, 727-735.
[Kuroda 2006] Kuroda, A. A polyphosphate-lon protease complex in the adaptation of Escherichia coli to amino acid starvation (2006), Biosci. Biotechnol. Biochem., 70, 325-331.
[Bertani 2007] Bertani, I.; Rampioni, G.; Leoni, L.; Venturi, V. The Pseudomonas putida Lon protease is involved in N-acyl homoserine lactone quorum sensing regulation (2007), BMC Microbiol., 7, 71.
[Choy 2007] Choy, J.S.; Aung, L.L.; Karzai, A.W. Lon protease degrades transfer-messenger RNA-tagged proteins (2007), J. Bacteriol., 189, 6564-6571.
[Omi 2008] Omi, S.; Nakata, R.; Okamura-Ikeda, K.; Konishi, H.; Taniguchi, H. Contribution of peroxisome-specific isoform of Lon protease in sorting PTS1 proteins to peroxisomes (2008), J. Biochem., 143, 649-660.
[Lu 2007] Lu, B.; Yadav, S.; Shah, P.G.; Liu, T.; Tian, B.; Pukszta, S.; Villaluna, N.; Kutejova, E.; Newlon, C.S.; Santos, J.H.; Suzuki, C.K. Roles for the human ATP-dependent Lon protease in mitochondrial DNA maintenance (2007), J. Biol. Chem., 282, 17363-17374.
[Marr 2007] Marr, A.K.; Overhage, J.; Bains, M.; Hancock, R.E. The Lon protease of Pseudomonas aeruginosa is induced by aminoglycosides and is involved in biofilm formation and motility (2007), Microbiology, 153, 474-482.
[Lee 2006b] Lee, I.; Berdis, A.J.; Suzuki, C.K. Recent developments in the mechanistic enzymology of the ATP-dependent Lon protease from Escherichia coli: highlights from kinetic studies (2006), Mol. Biosyst., 2, 477-483.
[Granot 2007] Granot, Z.; Kobiler, O.; Melamed-Book, N.; Eimerl, S.; Bahat, A.; Lu, B.; Braun, S.; Maurizi, M.R.; Suzuki, C.K.; Oppenheim, A.B.; Orly, J. Turnover of mitochondrial steroidogenic acute regulatory (StAR) protein by Lon protease: the unexpected effect of proteasome inhibitors (2007), Mol. Endocrinol., 21, 2164-2177.
[Lan 2007] Lan, L.; Deng, X.; Xiao, Y.; Zhou, J.M.; Tang, X. Mutation of Lon protease differentially affects the expression of Pseudomonas syringae type III secretion system genes in rich and minimal media and reduces pathogenicity (2007), Mol. Plant Microbe Interact., 20, 682-696.
[Ostersetzer 2007] Ostersetzer, O.; Kato, Y.; Adam, Z.; Sakamoto, W. Multiple intracellular locations of Lon protease in Arabidopsis: evidence for the localization of AtLon4 to chloroplasts (2007), Plant Cell Physiol., 48, 881-885.
[Rotanova 2006] Rotanova, T.V.; Botos, I.; Melnikov, E.E.; Rasulova, F.; Gustchina, A.; Maurizi, M.R.; Wlodawer, A. Slicing a protease: structural features of the ATP-dependent Lon proteases gleaned from investigations of isolated domains (2006), Protein Sci., 15, 1815-1828.
[Tsilibaris 2006] Tsilibaris, V.; Maenhaut-Michel, G.; Van Melderen, L. Biological roles of the Lon ATP-dependent protease (2006), Res. Microbiol., 157, 701-713.
[Makhovskaya 2007] Makhovskaya, O.V.; Kozlov, S.; Botos, I.; Stepnov, A.A.; Andrianova, A.G.; Gushchina, A.E.; Wlodawer, A.; Melnikov, E.E.; Rotanova, T.V. Forms of LonB protease from Archaeoglobus fulgidus devoid of the transmembrane domain: the contribution of the quaternary structure to the regulation of enzyme proteolytic activity (2007), Russ. J. Bioorg. Chem., 33, 610-613.
[Mertova 2002] Mertova, J.; Almasiova, M.; Perecko, D.; Bilka, F.; Benesova, M.; Bezakova, L.; Psenak, M.; Kutejova, E. ATP-dependent Lon protease from maize mitochondria - comparison with the other Lon proteases (2002), Biologia, 57, 739-745.
[Takaya 2008] Takaya, A.; Tabuchi, F.; Tsuchiya, H.; Isogai, E.; Yamamoto, T. Negative regulation of quorum-sensing systems in Pseudomonas aeruginosa by ATP-dependent Lon protease (2008), J. Bacteriol., 190, 4181-4188.
[Kim 2009] Kim, S.W.; Moon, K.H.; Baik, H.S.; Kang, H.Y.; Kim, S.K.; Bahk, J.D.; Hur, J.; Lee, J.H. Changes of physiological and biochemical properties of Salmonella enterica serovar Typhimurium by deletion of cpxR and lon genes using allelic exchange method (2009), J. Microbiol. Methods, 79, 314-320.
[Cerletti 2014] Cerletti, M.; Martinez, M.J.; Gimenez, M.I.; Sastre, D.E.; Paggi, R.A.; De Castro, R.E. The LonB protease controls membrane lipids composition and is essential for viability in the extremophilic haloarchaeon Haloferax volcanii (2014), Environ. Microbiol., 16, 1779-1792.
[Liao 2013] Liao, J.H.; Ihara, K.; Kuo, C.I.; Huang, K.F.; Wakatsuki, S.; Wu, S.H.; Chang, C.I. Structures of an ATP-independent Lon-like protease and its complexes with covalent inhibitors (2013), Acta Crystallogr. Sect. D, 69, 1395-1402.
[Li 2013] Li, J.K.; Liao, J.H.; Li, H.; Kuo, C.I.; Huang, K.F.; Yang, L.W.; Wu, S.H.; Chang, C.I. The N-terminal substrate-recognition domain of a LonC protease exhibits structural and functional similarity to cytosolic chaperones (2013), Acta Crystallogr. Sect. D, 69, 1789-1797.
[Nakajima 2012] Nakajima, A.; Aono, T.; Tsukada, S.; Siarot, L.; Ogawa, T.; Oyaizu, H. Lon protease of Azorhizobium caulinodans ORS571 is required for suppression of reb gene expression (2012), Appl. Environ. Microbiol., 78, 6251-6261.
[Smith 2012] Smith, M.; Schnellmann, R. Mitochondrial calpain 10 is degraded by Lon protease after oxidant injury (2012), Arch. Biochem. Biophys., 517, 144-152.
[Quiros 2014] Quiros, P.M.; Espanol, Y.; Acin-Perez, R.; Rodriguez, F.; Barcena, C.; Watanabe, K.; Calvo, E.; Loureiro, M.; Fernandez-Garcia, M.S.; Fueyo, A.; Vazquez, J.; Enriquez, J.A.; Lopez-Otin, C. ATP-dependent Lon protease controls tumor bioenergetics by reprogramming mitochondrial activity (2014), Cell Rep., 8, 542-556.
[Takeuchi 2014] Takeuchi, K.; Tsuchiya, W.; Noda, N.; Suzuki, R.; Yamazaki, T.; Haas, D. Lon protease negatively affects GacA protein stability and expression of the Gac/Rsm signal transduction pathway in Pseudomonas protegens (2014), Environ. Microbiol., 16, 2538-2549.
[Goo 2014] Goo, H.G.; Rhim, H.; Kang, S. HtrA2/Omi influences the stability of LON protease 1 and prohibitin, proteins involved in mitochondrial homeostasis (2014), Exp. Cell Res., 328, 456-465.
[Ambro 2014] Ambro, L.; Pevala, V.; Ondrovicova, G.; Bellova, J.; Kunova, N.; Kutejova, E.; Bauer, J. Mutations to a glycine loop in the catalytic site of human Lon changes its protease, peptidase and ATPase activities (2014), FEBS J., 281, 1784-1797.
[Redelberger 2013] Redelberger, D.; Genest, O.; Arabet, D.; Mejean, V.; Ilbert, M.; Iobbi-Nivol, C. Quality control of a molybdoenzyme by the Lon protease (2013), FEBS Lett., 587, 3935-3942.
[Kereiche 2014] Kereiche, S.; Kovacik, L.; Pevala, V.; Ambro, L.; Bellova, J.; Kutejova, E.; Raska, I. Three-dimensional reconstruction of the S885A mutant of human mitochondrial Lon protease (2014), Folia Biol. (Praha), 60 Suppl 1, 62-65.
[Cerletti 2015] Cerletti, M.; Paggi, R.A.; Guevara, C.R.; Poetsch, A.; De Castro, R.E. Global role of the membrane protease LonB in Archaea: Potential protease targets revealed by quantitative proteome analysis of a lonB mutant in Haloferax volcanii (2015), J. Proteomics, 121, 1-14.
[Gibellini 2014] Gibellini, L.; Pinti, M.; Beretti, F.; Pierri, C.L.; Onofrio, A.; Riccio, M.; Carnevale, G.; De Biasi, S.; Nasi, M.; Torelli, F.; Boraldi, F.; De Pol, A.; Cossarizza, A. Sirtuin 3 interacts with Lon protease and regulates its acetylation status (2014), Mitochondrion, 18, 76-81.
[Smakowska 2014] Smakowska, E.; Czarna, M.; Janska, H. Mitochondrial ATP-dependent proteases in protection against accumulation of carbonylated proteins (2014), Mitochondrion, 19, 245-251.
[Wohlever 2014] Wohlever, M.L.; Baker, T.A.; Sauer, R.T. Roles of the N domain of the AAA+ Lon protease in substrate recognition, allosteric regulation and chaperone activity (2014), Mol. Microbiol., 91, 66-78.
[Breidenstein 2012] Breidenstein, E.B.; Janot, L.; Strehmel, J.; Fernandez, L.; Taylor, P.K.; Kukavica-Ibrulj, I.; Gellatly, S.L.; Levesque, R.C.; Overhage, J.; Hancock, R.E. The Lon protease is essential for full virulence in Pseudomonas aeruginosa (2012), PLoS ONE, 7, e49123.
[Vieux 2013] Vieux, E.F.; Wohlever, M.L.; Chen, J.Z.; Sauer, R.T.; Baker, T.A. Distinct quaternary structures of the AAA+ Lon protease control substrate degradation (2013), Proc. Natl. Acad. Sci. USA, 110, E2002-E2008.
[Gur 2012] Gur, E.; Vishkautzan, M.; Sauer, R. Protein unfolding and degradation by the AAA+ Lon protease (2012), Protein Sci., 21, 268-278.
[Andrianova 2014] Andrianova, A.; Kudzhaev, A.; Serova, O.; Dergousova, N.; Rotanova, T. Role of alpha-helical domains in functioning of ATP-dependent Lon protease of Escherichia coli (2014), Russ. J. Bioorg. Chem., 40, 620-627.
[Kudzhaev 2017] Kudzhaev, A.; Andrianova, A.; Dubovtseva, E.; Serova, O.; Rotanova, T. Role of the inserted alpha-helical domain in E. coli ATP-dependent lon protease function (2017), Acta Naturae, 9, 75-81 .
[Pei 2016] Pei, J.; Yan, J.; Jiang, Y. Characterization of the ATP-dependent Lon-like protease in Methanobrevibacter smithii (2016), Archaea, 2016, 5759765 .
[Pinti 2016] Pinti, M.; Gibellini, L.; Nasi, M.; De Biasi, S.; Bortolotti, C.A.; Iannone, A.; Cossarizza, A. Emerging role of Lon protease as a master regulator of mitochondrial functions (2016), Biochim. Biophys. Acta, 1857, 1300-1306 .
[Sepuri 2017] Sepuri, N.B.V.; Angireddy, R.; Srinivasan, S.; Guha, M.; Spear, J.; Lu, B.; Anandatheerthavarada, H.K.; Suzuki, C.K.; Avadhani, N.G. Mitochondrial LON protease-dependent degradation of cytochrome c oxidase subunits under hypoxia and myocardial ischemia (2017), Biochim. Biophys. Acta, 1858, 519-528 .
[Gimenez 2015] Gimenez, M.; Cerletti, M.; De Castro, R. Archaeal membrane-associated proteases Insights on Haloferax volcanii and other haloarchaea (2015), Front. Microbiol., 6, 39 .
[Fishovitz 2017] Fishovitz, J.; Sha, Z.; Chilakala, S.; Cheng, I.; Xu, Y.; Lee, I. Utilization of mechanistic enzymology to evaluate the significance of ADP binding to human Lon protease (2017), Front. Mol. Biosci., 4, 47 .
[Cui 2017] Cui, X.; Wei, Y.; Xie, X.L.; Chen, L.N.; Zhang, S.H. Mitochondrial and peroxisomal Lon proteases play opposing roles in reproduction and growth but co-function in the normal development, stress resistance and longevity of Thermomyces lanuginosus (2017), Fungal Genet. Biol., 103, 42-54 .
[Karlowicz 2017] Karlowicz, A.; Wegrzyn, K.; Gross, M.; Kaczynska, D.; Ropelewska, M.; Siemiatkowska, M.; Bujnicki, J.M.; Konieczny, I. Defining the crucial domain and amino acid residues in bacterial Lon protease for DNA binding and processing of DNA-interacting substrates (2017), J. Biol. Chem., 292, 7507-7518 .
[An 2015] An, Y.J.; Na, J.H.; Kim, M.I.; Cha, S.S. Structural basis for the ATP-independent proteolytic activity of LonB proteases and reclassification of their AAA+ modules (2015), J. Microbiol., 53, 711-717 .
[Zhou 2018] Zhou, X.; Teper, D.; Andrade, M.O.; Zhang, T.; Chen, S.; Song, W.Y.; Wang, N. A phosphorylation switch on Lon protease regulates bacterial type III secretion system in host (2018), mBio, 9, e02146-17 .
[Lee 2018] Lee, J.H.; Ancona, V.; Zhao, Y. Lon protease modulates virulence traits in Erwinia amylovora by direct monitoring of major regulators and indirectly through the Rcs and Gac-Csr regulatory systems (2018), Mol. Plant Pathol., 19, 827-840 .
[Brown 2018] Brown, B.L.; Vieux, E.F.; Kalastavadi, T.; Kim, S.; Chen, J.Z.; Baker, T.A. N domain of the Lon AAA+ protease controls assembly and substrate choice (2018), Protein Sci., 28, 1239-1251 .
[Arends 2018] Arends, J.; Griego, M.; Thomanek, N.; Lindemann, C.; Kutscher, B.; Meyer, H.E.; Narberhaus, F. An integrated proteomic approach uncovers novel substrates and functions of the Lon protease in Escherichia coli (2018), Proteomics, 18, e1800080 .
[Kudzhaev 2015] Kudzhaev, A.; Andrianova, A.; Serova, O.; Arkhipova, V.; Dubovtseva, E.; Rotanova, T. The effect of mutations in the inserted domain of ATP-dependent Lon protease from E. coli on the enzyme function (2015), Russ. J. Bioorg. Chem., 41, 518-524 .
[Spiridonova 2015] Spiridonova, V.; Kudzhaev, A.; Melnichuk, A.; Gainutdinov, A.; Andrianova, A.; Rotanova, T. Interaction of DNA aptamers with the ATP-dependent Lon protease from Escherichia coli (2015), Russ. J. Bioorg. Chem., 41, 626-630 .
[Kudzhaev 2018] Kudzhaev, A.; Dubovtseva, E.; Serova, O.; Andrianova, A.; Rotanova, T. Effect of the deletion of the (173-280) fragment of the inserted alpha-helical domain on the functional properties of ATP-dependent Lon protease from E. coli (2018), Russ. J. Bioorg. Chem., 44, 518-527 .
[Kereiche 2016] Kereiche, S.; Kovacik, L.; Bednar, J.; Pevala, V.; Kunova, N.; Ondrovicova, G.; Bauer, J.; Ambro, L.; Bellova, J.; Kutejova, E.; Raska, I. The N-terminal domain plays a crucial role in the structure of a full-length human mitochondrial Lon protease (2016), Sci. Rep., 6, 33631 .
[Kunova 2017] Kunova, N.; Ondrovicova, G.; Bauer, J.A.; Bellova, J.; Ambro, L.; Martinakova, L.; Kotrasova, V.; Kutejova, E.; Pevala, V. The role of Lon-mediated proteolysis in the dynamics of mitochondrial nucleic acid-protein complexes (2017), Sci. Rep., 7, 631 .
[Sivertsson 2019] Sivertsson, E.M.; Jackson, S.E.; Itzhaki, L.S. The AAA+ protease ClpXP can easily degrade a 31 and a 52-knotted protein (2019), Sci. Rep., 9, 2421 .
[Lin 2016] Lin, C.C.; Su, S.C.; Su, M.Y.; Liang, P.H.; Feng, C.C.; Wu, S.H.; Chang, C.I. Structural insights into the allosteric operation of the Lon AAA+ protease (2016), Structure, 24, 667-675 .
[Su 2016] Su, S.C.; Lin, C.C.; Tai, H.C.; Chang, M.Y.; Ho, M.R.; Babu, C.S.; Liao, J.H.; Wu, S.H.; Chang, Y.C.; Lim, C.; Chang, C.I. Structural basis for the magnesium-dependent activation and hexamerization of the Lon AAA+ protease (2016), Structure, 24, 676-686 .